calycosin-7-O-beta-D-glucoside
Homo sapiens, Comparative Toxicogenomics Database, MeSH C526426

Calycosin-7-O-beta-D-glucoside results in increased expression of mRNA:
- BAX, CASP3 (PMID 36812960)
- EPO, HIF1A (PMID 21309574)

Calycosin-7-O-beta-D-glucoside results in decreased expression of protein:
- BCL2, CAT, TXN (PMID 36812960)

Calycosin-7-O-beta-D-glucoside results in increased expression of protein:
- BAX (PMID 36812960)
- HIF1A (PMID 37348668)

Calycosin-7-O-beta-D-glucoside results in decreased expression of mRNA:
- BCL2 (PMID 36812960)

Calycosin-7-O-beta-D-glucoside results in increased cleavage of protein:
- CASP3 (PMID 36812960)

Interactions in context:
- TXN protein affects the reaction [calycosin-7-O-beta-D-glucoside results in increased expression of BAX mRNA] (PMID 36812960)
- TXN protein affects the reaction [calycosin-7-O-beta-D-glucoside results in increased expression of BAX protein] (PMID 36812960)
- TXN protein affects the reaction [calycosin-7-O-beta-D-glucoside results in decreased expression of BCL2 mRNA] (PMID 36812960)
- TXN protein affects the reaction [calycosin-7-O-beta-D-glucoside results in decreased expression of BCL2 protein] (PMID 36812960)
- TXN protein affects the reaction [calycosin-7-O-beta-D-glucoside results in increased cleavage of CASP3 protein] (PMID 36812960)
- TXN protein affects the reaction [calycosin-7-O-beta-D-glucoside results in increased expression of CASP3 mRNA] (PMID 36812960)
- calycosin-7-O-beta-D-glucoside results in decreased degradation of and results in increased expression of HIF1A protein modified form (PMID 37348668)
- calycosin-7-O-beta-D-glucoside results in increased expression of and results in decreased degradation of HIF1A protein (PMID 21309574)

Effects on cell and tissue processes:
- calycosin-7-O-beta-D-glucoside results in increased apoptotic process, in Hep G2 Cells (PMID 36812960)
- calycosin-7-O-beta-D-glucoside results in increased apoptotic process, in Liver, Cell Line, Tumor (PMID 36812960)
- TXN protein affects the reaction [calycosin-7-O-beta-D-glucoside results in increased apoptotic process], in Hep G2 Cells (PMID 36812960)
- TXN protein affects the reaction [calycosin-7-O-beta-D-glucoside results in increased apoptotic process], in Liver, Cell Line, Tumor (PMID 36812960)
- calycosin-7-O-beta-D-glucoside results in decreased cell population proliferation, in Hep G2 Cells (PMID 36812960)
- calycosin-7-O-beta-D-glucoside results in decreased cell population proliferation, in Liver, Cell Line, Tumor (PMID 36812960)
- calycosin-7-O-beta-D-glucoside results in decreased cellular metabolic process, in Hep G2 Cells (PMID 36812960)
- calycosin-7-O-beta-D-glucoside results in decreased cellular metabolic process, in Liver, Cell Line, Tumor (PMID 36812960)
- TXN protein affects the reaction [calycosin-7-O-beta-D-glucoside results in decreased cellular metabolic process], in Hep G2 Cells (PMID 36812960)
- TXN protein affects the reaction [calycosin-7-O-beta-D-glucoside results in decreased cellular metabolic process], in Liver, Cell Line, Tumor (PMID 36812960)
- calycosin-7-O-beta-D-glucoside results in increased detection of oxidative stress, in Hep G2 Cells (PMID 36812960)
- calycosin-7-O-beta-D-glucoside results in increased detection of oxidative stress, in Liver, Cell Line, Tumor (PMID 36812960)
- [calycosin-7-O-beta-D-glucoside results in increased detection of oxidative stress] which results in increased abundance of Malondialdehyde, in Hep G2 Cells (PMID 36812960)
- [calycosin-7-O-beta-D-glucoside results in increased detection of oxidative stress] which results in increased abundance of Malondialdehyde, in Liver, Cell Line, Tumor (PMID 36812960)
- calycosin-7-O-beta-D-glucoside affects reactive oxygen species metabolic process, in Hep G2 Cells (PMID 36812960)
- calycosin-7-O-beta-D-glucoside affects reactive oxygen species metabolic process, in Liver, Cell Line, Tumor (PMID 36812960)
- [calycosin-7-O-beta-D-glucoside affects reactive oxygen species metabolic process] which results in increased abundance of Reactive Oxygen Species, in Hep G2 Cells (PMID 36812960)
- [calycosin-7-O-beta-D-glucoside affects reactive oxygen species metabolic process] which results in increased abundance of Reactive Oxygen Species, in Liver, Cell Line, Tumor (PMID 36812960)
- TXN protein affects the reaction [[calycosin-7-O-beta-D-glucoside affects reactive oxygen species metabolic process] which results in increased abundance of Reactive Oxygen Species], in Hep G2 Cells (PMID 36812960)
- TXN protein affects the reaction [[calycosin-7-O-beta-D-glucoside affects reactive oxygen species metabolic process] which results in increased abundance of Reactive Oxygen Species], in Liver, Cell Line, Tumor (PMID 36812960)
- calycosin-7-O-beta-D-glucoside affects regulation of mitochondrial membrane potential, in Hep G2 Cells, Mitochondria (PMID 36812960)
- calycosin-7-O-beta-D-glucoside affects regulation of mitochondrial membrane potential, in Liver, Cell Line, Tumor, Mitochondria (PMID 36812960)
- TXN protein affects the reaction [calycosin-7-O-beta-D-glucoside affects regulation of mitochondrial membrane potential], in Hep G2 Cells, Mitochondria (PMID 36812960)
- TXN protein affects the reaction [calycosin-7-O-beta-D-glucoside affects regulation of mitochondrial membrane potential], in Liver, Cell Line, Tumor, Mitochondria (PMID 36812960)
